Isolithocholate (cpd17773) in ModelSEED biochemistry

formula C24H39O3, charge -1; SMILES C[C@H](CCC(=O)[O-])[C@H]1CC[C@H]2[C@@H]3CC[C@@H]4C[C@@H](O)CC[C@]4(C)[C@H]3CC[C@]12C; InChIKey SMEROWZSTRWXGI-WFVDQZAMSA-M

Synonyms: (3beta,5beta)-3-hydroxycholan-24-oate; 3-Epilithocholic acid; 3-beta-hydroxy-5-beta-cholan-24-oate; 3-beta-hydroxy-5-beta-cholanate; 3-beta-hydroxycholanic acid; 3beta-Hydroxy-5beta-cholan-24-oic acid; 3beta-hydroxy-5beta-cholan-24-oate; 3beta-lithocholate

KEGG C17658; MetaCyc CPD-18797; ChEBI 87728

Consumed in:
- NAD + Isolithocholate <=> NADH + H+ + 3-Oxo-5beta-cholanate (rxn41954, EC 1.1.1.391)
- NADP + Isolithocholate <=> NADPH + H+ + 3-Oxo-5beta-cholanate (rxn42689)